Equation: 2-deoxystreptamine + UDP-alpha-D-glucose = 2'-deamino-2'-hydroxyparomamine + UDP + H(+)
Left side:
- 2-deoxystreptamine [2-deoxystreptamine(2+)]: CHEBI:65069; formula C6H16N2O3, charge 2; SMILES [NH3+][C@@H]1C[C@H]([NH3+])[C@@H](O)[C@H](O)[C@H]1O
- UDP-alpha-D-glucose [UDP-α-D-glucose(2−)]: CHEBI:58885; formula C15H22N2O17P2, charge -2; SMILES O=c1ccn([C@@H]2O[C@H](COP(=O)([O-])OP(=O)([O-])O[C@H]3O[C@H](CO)[C@@H](O)[C@H](O)[C@H]3O)[C@@H](O)[C@H]2O)c(=O)[nH]1
Right side:
- 2'-deamino-2'-hydroxyparomamine [2'-deamino-2'-hydroxyparomamine(2+)]: CHEBI:65071; formula C12H26N2O8, charge 2; SMILES [NH3+][C@@H]1C[C@H]([NH3+])[C@@H](O[C@H]2O[C@H](CO)[C@@H](O)[C@H](O)[C@H]2O)[C@H](O)[C@H]1O
- UDP [UDP(3−)]: CHEBI:58223; formula C9H11N2O12P2, charge -3; SMILES O=c1ccn([C@@H]2O[C@H](COP(=O)([O-])OP(=O)([O-])[O-])[C@@H](O)[C@H]2O)c(=O)[nH]1
- H(+) [hydron]: CHEBI:15378; formula H, charge 1; SMILES [H+]
Reaction SMILES (left to right): [NH3+][C@@H]1C[C@H]([NH3+])[C@@H](O)[C@H](O)[C@H]1O.O=C1C=CN([C@@H]2O[C@H](COP(=O)([O-])OP(=O)([O-])O[C@H]3O[C@H](CO)[C@@H](O)[C@H](O)[C@H]3O)[C@@H](O)[C@H]2O)C(=O)N1>>[NH3+][C@@H]1C[C@H]([NH3+])[C@@H](O[C@H]2O[C@H](CO)[C@@H](O)[C@H](O)[C@H]2O)[C@H](O)[C@H]1O.O=C1C=CN([C@@H]2O[C@H](COP(=O)([O-])OP(=O)([O-])[O-])[C@@H](O)[C@H]2O)C(=O)N1.[H+]
Status: approved, chemically balanced.

Enzymes curated in Swiss-Prot (1 proteins, 1 organisms):
- Streptomyces kanamyceticus: kanF (Q65CC1; experimental; PMID:21983602)

Literature: PMID:21983602

Enzyme classification: EC 2.4.1.284, 2-deoxystreptamine glucosyltransferase
Gene Ontology function: GO:0102318 2-deoxystreptamine glucosyltransferase activity
Cross-references: MetaCyc RXN-13121; KEGG R10096
Rhea entry RHEA:34063.
